A biosynthetic gene cluster
Organism: Halomonas sp. MG34 (NCBI taxon 2600296)
Biosynthetic class: NRPS, Type I
Locus: WJPH01000003.1, positions 500633-569397
Annotation: completeness unknown, quality questionable.

Genes, in cluster order
- FRY77_09780 (NAO96300.1): DUF1513 domain-containing protein
- FRY77_09785 (NAO96301.1): multidrug ABC transporter permease/ATP-binding protein. predicted role: transport
- fhuF (FRY77_09790, NAO96302.1): siderophore-iron reductase FhuF
- FRY77_09795 (NAO96303.1): ATP-binding cassette domain-containing protein. predicted role: transport
- FRY77_09800 (NAO96304.1): inositol monophosphatase. predicted role: biosynthetic, additional
- FRY77_09805 (NAO96305.1): AAA family ATPase
- FRY77_09810 (NAO96306.1): AAA family ATPase
- FRY77_09815 (NAO96307.1): TonB-dependent siderophore receptor. predicted role: transport
- FRY77_09820 (NAO96308.1): ABC transporter substrate-binding protein. predicted role: transport
- FRY77_09825 (NAO96309.1): TonB-dependent siderophore receptor. predicted role: transport
- FRY77_09830 (NAO96310.1): RNA polymerase factor sigma-70. predicted role: regulatory
- FRY77_09835 (NAO96311.1): DUF4880 domain-containing protein
- FRY77_09840 (NAO96312.1): MbtH family NRPS accessory protein. predicted role: biosynthetic, additional
- FRY77_09845 (NAO96313.1): alpha/beta fold hydrolase. predicted role: biosynthetic, additional; domain order Thioesterase
- FRY77_09850 (NAO96314.1): 4'-phosphopantetheinyl transferase superfamily protein. predicted role: biosynthetic, additional; domain order ACPS
- FRY77_09855 (NAO96315.1): TauD/TfdA family dioxygenase. predicted role: biosynthetic; domain order TauD
- FRY77_09860 (NAO96316.1): AMP-binding protein. predicted role: biosynthetic; domain order CAL_domain - PCP - Condensation_LCL - TauD
- FRY77_09865 (NAO96317.1): amino acid adenylation domain-containing protein. predicted role: biosynthetic; domain order Condensation_LCL - AMP-binding - PCP
- FRY77_09870 (NAO96318.1): amino acid adenylation domain-containing protein. predicted role: biosynthetic; domain order Condensation_LCL - AMP-binding - PCP - Condensation_Dual - AMP-binding - PCP
- FRY77_09875 (NAO96319.1): amino acid adenylation domain-containing protein. predicted role: biosynthetic; domain order Condensation_LCL - AMP-binding - PCP - Condensation_Dual - AMP-binding - PCP
- FRY77_09880 (NAO96320.1): amino acid adenylation domain-containing protein. predicted role: biosynthetic; domain order Condensation_LCL - AMP-binding - PCP - Condensation_LCL - AMP-binding - PCP - Condensation_Dual - AMP-binding - PCP - Condensation_DCL - AMP-binding - PCP - Thioesterase
- FRY77_09885: IS630 family transposase
- FRY77_09890 (NAO96321.1): ABC transporter substrate-binding protein. predicted role: transport
- FRY77_09895 (NAO96322.1): TonB-dependent siderophore receptor. predicted role: transport
- FRY77_09900 (NAO96323.1): alpha/beta hydrolase fold domain-containing protein. predicted role: biosynthetic, additional; domains Peptidase_S9
- FRY77_09905 (NAO96324.1): SidA/IucD/PvdA family monooxygenase. predicted role: biosynthetic; domains Orn_monoox
- FRY77_09910 (NAO96325.1): GNAT family N-acetyltransferase. predicted role: biosynthetic, additional
- FRY77_09915 (NAO96326.1): cyclic peptide export ABC transporter. predicted role: transport
- FRY77_09920 (NAO96327.1): cytochrome b
- FRY77_09925 (NAO96328.1): siderophore-interacting protein. predicted role: other
- fhuB (FRY77_09930, NAO96329.1): Fe(3+)-hydroxamate ABC transporter permease FhuB. predicted role: transport
- fhuF (FRY77_09935, NAO96330.1): siderophore-iron reductase FhuF
- FRY77_09940 (NAO96331.1): multidrug ABC transporter permease/ATP-binding protein. predicted role: transport

Assembly line
Modules named Unk have no recorded position, so they may be out of order or listed twice.
Module Unk01 on FRY77_09865 (NRPS type1): adenylation selecting aspartic acid [Structure-based inference; Homology]
Module Unk02 on FRY77_09870 (NRPS type1): adenylation selecting serine [Structure-based inference [PMID 32266214]]
Module Unk03 on FRY77_09870 (NRPS type1): adenylation selecting glycine [Structure-based inference [PMID 32266214]]
Module Unk04 on FRY77_09875 (NRPS type1): adenylation selecting serine [Structure-based inference [PMID 32266214]]
Module Unk05 on FRY77_09875 (NRPS type1): adenylation selecting serine [Structure-based inference; Homology]
Module Unk06 on FRY77_09880 (NRPS type1): adenylation selecting aspartic acid [Structure-based inference [PMID 32266214]]
Module Unk07 on FRY77_09880 (NRPS type1): adenylation selecting threonine [Structure-based inference [PMID 32266214]]
Module Unk08 on FRY77_09880 (NRPS type1): adenylation selecting serine [Structure-based inference [PMID 32266214]]
Module Unk09 on FRY77_09880 (NRPS type1): adenylation selecting N5-hydroxyornithine [Structure-based inference [PMID 32266214]]

References: PMID 32266214, doi:10.3389/fchem.2020.00197

This cluster makes potashchelin A, potashchelin B, potashchelin C, potashchelin D (MIBiG BGC0002117).

Compounds
- potashchelin A: SMILES CCCCCCCCCC(O)CC(=O)N[C@H](C(=O)N[C@H](CO)C(=O)NCC(=O)N[C@H](CO)C(=O)N[C@@H](CO)C(=O)N[C@H](C(=O)N[C@@H](C(=O)N[C@@H](CO)C(=O)N[C@H]1CCCN(O)C1=O)[C@@H](C)O)[C@@H](O)C(=O)O)[C@H](O)C(=O)O; database ids npatlas:NPA033136
- potashchelin B: SMILES CCCCCC/C=C\CCCC(=O)N[C@H](C(=O)N[C@H](CO)C(=O)NCC(=O)N[C@H](CO)C(=O)N[C@@H](CO)C(=O)N[C@H](C(=O)N[C@@H](C(=O)N[C@@H](CO)C(=O)N[C@H]1CCCN(O)C1=O)[C@@H](C)O)[C@@H](O)C(=O)O)[C@H](O)C(=O)O; database ids npatlas:NPA033137
- potashchelin C: SMILES CCCCCCCCCCCC(=O)N[C@H](C(=O)N[C@H](CO)C(=O)NCC(=O)N[C@H](CO)C(=O)N[C@@H](CO)C(=O)N[C@H](C(=O)N[C@@H](C(=O)N[C@@H](CO)C(=O)N[C@H]1CCCN(O)C1=O)[C@@H](C)O)[C@@H](O)C(=O)O)[C@H](O)C(=O)O; database ids npatlas:NPA033138
- potashchelin D: SMILES CCCCCC/C=C\CCCCCC(=O)N[C@H](C(=O)N[C@H](CO)C(=O)NCC(=O)N[C@H](CO)C(=O)N[C@@H](CO)C(=O)N[C@H](C(=O)N[C@@H](C(=O)N[C@@H](CO)C(=O)N[C@H]1CCCN(O)C1=O)[C@@H](C)O)[C@@H](O)C(=O)O)[C@H](O)C(=O)O; database ids npatlas:NPA033139